Biosynthesis of phenguignardic acid in Aspergillus terreus NIH2624

Organism: Aspergillus terreus NIH2624 (NCBI taxon 341663)
Biosynthetic class: other
Locus: CH476606.1, positions 1123696-1127423
Annotation: completeness unknown, quality questionable.

Compounds
- phenguignardic acid: SMILES C1=CC=C(C=C1)CC2(OC(=CC3=CC=CC=C3)C(=O)O2)C(=O)O; database ids npatlas:NPA011282, pubchem:60200369, chemspider:32679293

Genes, in cluster order
- ATEG_08899 (EAU31031.1; 946 aa, - strand): predicted protein. predicted role: biosynthetic; domain order AMP-binding - PP-binding - Thioesterase

References: PMID 26851300